N(6)-(3-iodobenzyl)-5'-N-methylcarboxamidoadenosine
Mus musculus, Comparative Toxicogenomics Database, MeSH C084956

Interactions in context:
- N(6)-(3-iodobenzyl)-5'-N-methylcarboxamidoadenosine binds to and results in increased activity of ADORA3 protein (PMID 12672554)
- [N(6)-(3-iodobenzyl)-5'-N-methylcarboxamidoadenosine binds to and results in increased activity of ADORA3 protein] which results in decreased susceptibility to Dizocilpine Maleate (PMID 12672554)
- [N(6)-(3-iodobenzyl)-5'-N-methylcarboxamidoadenosine binds to and results in increased activity of ADORA3 protein] which results in decreased susceptibility to Scopolamine (PMID 12672554)
